SPIKE map: Hearing and Vision Proteins (part 1 of 4)

Organism: Homo sapiens

The genes related to Usher syndrome may shed light on proteins that play important roles in normal hearing, as well as in vision. Those proteins function in the development and maintenance of hair cells, the sensory cells in the inner ear, as well as in determining the structure and function of the sensory cells in the retina, the rods and cones. In some cases, the exact role of these genes in hearing and vision is unknown. Most of the mutations responsible for Usher syndrome lead to a loss of hair cells in the inner ear and a gradual loss of rods and cones in the retina. Mutations in Usher (USH) genes cause degeneration of these sensory cells, leading to visual and acoustic-vestibular deficits in humans. Several of the affected genes involved in Usher syndrome have been identified, including MY07A, USH1C, CDH23, PCDH15, SANS and others. In addition, many other proteins, not related to USH, are known to be expressed and to have roles in the ear as well as in the eye. These genes are implicated in all cell functions, e.g., the SIX1 pathway is involved in development, the BCL family has a role in DNA repair, the Tp53 and CASP networks are related to apoptosis. The HEarSpike map of hearing and vision shows interactions between proteins expressed both in the ear and in the eye.

Compartments: SPIKE_cell

Species
- Active_STAT3: GeneID 6774
- Active_ELK1: GeneID 2002
- Active_STAT1: GeneID 6772
- Active_NRG1: GeneID 3084
- Active_CCL2: GeneID 6347
- Active_XIAP: GeneID 331
- Active_PMP22: GeneID 5376
- Active_GADD45B: GeneID 4616
- Active_IGF2: GeneID 3481
- Active_SNAP25: GeneID 6616
- Active_BCL6: GeneID 604
- Active_SIX1: GeneID 6495
- Active_PTK2: GeneID 5747
- Active_CD19: GeneID 930
- Active_DACH2: GeneID 117154
- Active_HIF1A: GeneID 3091
- Active_AKT1: GeneID 207
- Active_LHX3: GeneID 8022
- Active_JAK2: GeneID 3717
- Active_MYB: GeneID 4602
- Active_ATR: GeneID 545
- Active_RAB8B: GeneID 51762
- Active_TIMP1: GeneID 7076
- Active_MYC: GeneID 4609
- Active_MIR150: GeneID 406942
- Active_CSF1R: GeneID 1436
- Active_MAPK14: GeneID 1432
- Active_CDH23: GeneID 64072
- Active_SKP1: GeneID 6500
- Active_DUSP1: GeneID 1843
- Active_USH1C: GeneID 10083
- Active_GAPDH: GeneID 2597
- Active_BARHL1: GeneID 56751
- Active_BDNF: GeneID 627
- Active_ID3: GeneID 3399
- Active_NFE2L2: GeneID 4780
- Active_MAF: GeneID 4094
- Active_CAMK2A: GeneID 815
- Active_PROX1: GeneID 5629
- Active_APC: GeneID 324
- Active_BACE1: GeneID 23621
- Active_JAG1: GeneID 182
- Active_HCN2: GeneID 610
- Active_PAX8: GeneID 7849
- Active_HES5: GeneID 388585
- Active_CASP9: GeneID 842
- Active_CASP8: GeneID 841
- Active_CASP7: GeneID 840
- Active_NOTCH1: GeneID 4851
- Active_CDK1: GeneID 983
- Active_ICAM1: GeneID 3383
- Active_FGF3: GeneID 2248
- Active_FGF1: GeneID 2246
- Active_USH2A: GeneID 7399
- Active_BAD: GeneID 572
- Active_MYOG: GeneID 4656
- Active_PDCD1: GeneID 5133
- Active_MAP2K2: GeneID 5605
- Active_MAP2K3: GeneID 5606
- Active_NOS2: GeneID 4843
- Active_BAX: GeneID 581
- Active_MAP2K1: GeneID 5604
- Active_ID1: GeneID 3397
- Active_ID2: GeneID 3398
- Active_GFI1: GeneID 2672
- Active_MAP2K6: GeneID 5608
- Active_RB1: GeneID 5925
- Active_CASP6: GeneID 839
- Active_CASP1: GeneID 834
- Active_CD79A: GeneID 973
- Active_CASP3: GeneID 836
- Active_CD79B: GeneID 974
- Active_LFNG: GeneID 3955
- Active_FGF10: GeneID 2255
- Active_MYO3A: GeneID 53904
- Active_MYO7A: GeneID 4647
- Active_SMAD4: GeneID 4089
- Active_ACTG1: GeneID 71
- Active_MYO5A: GeneID 4644
- Active_SMAD2: GeneID 4087
- Active_RPS6KA1: GeneID 6195
- Active_RUNX1: GeneID 861
- Active_DACH1: GeneID 1602
- Active_WNT1: GeneID 7471
- Active_ACTA1: GeneID 58
- Active_IL18: GeneID 3606
- Active_CD44: GeneID 960
- Active_CTNNB1: GeneID 1499
- Active_TUB: GeneID 7275
- Active_OTX1: GeneID 5013
- Active_GPR98: GeneID 84059
- Active_MAP2: GeneID 4133
- Active_PCNA: GeneID 5111
- Active_GHR: GeneID 2690
- Active_TDG: GeneID 6996
- Active_MIR106A: GeneID 406899
- Active_EYA1: GeneID 2138
- Active_FOS: GeneID 2353
- Active_PARP1: GeneID 142
- Active_ESR1: GeneID 2099
- Active_GLRX: GeneID 2745
- Active_USH1G: GeneID 124590
- Active_CREBBP: GeneID 1387
- Active_ATF2: GeneID 1386
- Active_FOXG1: GeneID 2290
- Active_ZIC1: GeneID 7545
- Active_ATOH1: GeneID 474
- Active_MIR155HG: GeneID 114614
- Active_EDN1: GeneID 1906
- Active_BMF: GeneID 90427
- Active_FOXI1: GeneID 2299
- Active_ATM: GeneID 472
- Active_COL1A1: GeneID 1277
- Active_COL1A2: GeneID 1278
- Active_DAPK1: GeneID 1612
- Active_FGF20: GeneID 26281
- Active_KAT5: GeneID 10524
- Active_GATA3: GeneID 2625
- Active_SPARC: GeneID 6678
- Active_HSPB1: GeneID 3315
- Active_MAGI1: GeneID 9223
- Active_RBPJ: GeneID 3516
- Active_VDR: GeneID 7421
- Active_HSP90AA1: GeneID 3320
- Active_NGF: GeneID 4803
- Active_GADD45A: GeneID 1647
- Active_MIR320A: GeneID 407037
- Active_GJB6: GeneID 10804
- Active_YY1: GeneID 7528
- Active_BCL2: GeneID 596
- Active_PDGFA: GeneID 5154
- Active_NLK: GeneID 51701
- Active_BCL2L1: GeneID 598
- Active_MIR433: GeneID 574034
- Active_GNRHR: GeneID 2798
- Active_H2AFX: GeneID 3014
- Active_GNRH1: GeneID 2796
- Active_MCL1: GeneID 4170
- Active_MIR29B1: GeneID 407024
- Active_MIR29A: GeneID 407021
- Active_MIR29C: GeneID 407026
- Active_CDC42: GeneID 998
- Active_SOX2: GeneID 6657
- Active_EPO: GeneID 2056
- Active_RAF1: GeneID 5894
- Active_RAD52: GeneID 5893
- Active_OTOF: GeneID 9381
- Active_TNF: GeneID 7124
- Active_GJB2: GeneID 2706
- Active_BLM: GeneID 641
- Active_PCDH15: GeneID 65217
- Active_RHOA: GeneID 387
- Active_DFNB31: GeneID 25861
- Active_RAD51: GeneID 5888
- Active_MIR20A: GeneID 406982
- Active_PAX1: GeneID 5075
- Active_ERBB4: GeneID 2066
- Active_PAX3: GeneID 5077
- Active_ERBB2: GeneID 2064
- Active_PAX2: GeneID 5076
- Active_ERBB3: GeneID 2065
- Active_PAX5: GeneID 5079
- Active_BID: GeneID 637
- Active_TGFA: GeneID 7039
- Active_PAX4: GeneID 5078
- Active_TFRC: GeneID 7037
- Active_SKP2: GeneID 6502
- Active_MAPK3: GeneID 5595
- Active_IL10: GeneID 3586
- Active_EPOR: GeneID 2057
- Active_MAPK1: GeneID 5594
- Active_MIR17: GeneID 406952
- Active_EGR1: GeneID 1958
- Active_EGFR: GeneID 1956
- Active_GSN: GeneID 2934
- Active_MAPKAPK2: GeneID 9261
- Active_PAX9: GeneID 5083
- Active_CDKN2A: GeneID 1029
- Active_CDKN1C: GeneID 1028
- Active_DLX5: GeneID 1749
- Active_CDKN1B: GeneID 1027
- Active_POU4F3: GeneID 5459
- Active_PAX6: GeneID 5080
- Active_CDKN1A: GeneID 1026
- Active_EGF: GeneID 1950
- Active_AR: GeneID 367
- Active_NTF3: GeneID 4908
- Active_MIR15A: GeneID 406948
- Active_FBXO2: GeneID 26232
- Active_CXCL2: GeneID 2920
- Active_BMP4: GeneID 652
- Active_TP53: GeneID 7157
- Active_HMOX1: GeneID 3162
- Active_FAS: GeneID 355
- Active_PIK3R1: GeneID 5295
- Active_IL6: GeneID 3569
- Active_HMX3: GeneID 340784
- Active_MIR29B2: GeneID 407025
- Active_MIR18A: GeneID 406953
- Active_MIR18B: GeneID 574033
- Active_MIR20B: GeneID 574032
- Active_MIR93: GeneID 407050
- Active_MIR106B: GeneID 406900
- Active_OAS2: GeneID 4939
- Active_OASL: GeneID 8638
- Active_OAS3: GeneID 4940
- Active_OAS1: GeneID 4938
- Active_HRAS: GeneID 3265
- Active_NRAS: GeneID 4893
- Active_KRAS: GeneID 3845
- Active_NAIP: GeneID 4671
- Active_BIRC2: GeneID 329
- Active_BIRC3: GeneID 330
- Active_BIRC5: GeneID 332
- Active_BIRC6: GeneID 57448
- Active_BIRC7: GeneID 79444
- Active_BIRC8: GeneID 112401
- Active_PDGFD: GeneID 80310
- Active_PDGFB: GeneID 5155
- Active_PDGFC: GeneID 56034
- Active_FGF6: GeneID 2251
- Active_FGF5: GeneID 2250
- Active_FGF2: GeneID 2247
- Active_FGF4: GeneID 2249
- Active_FOXO1: GeneID 2308
- Active_FOXO3: GeneID 2309
- Active_FOXO4: GeneID 4303
- Active_NTRK2: GeneID 4915
- Active_NTRK1: GeneID 4914
- Active_NTRK3: GeneID 4916
- Active_FGFR1: GeneID 2260
- Active_FGFR4: GeneID 2264
- Active_FGFR2: GeneID 2263
- Active_FGFR3: GeneID 2261
- Active_RAC3: GeneID 5881
- Active_RAC2: GeneID 5880
- Active_RAC1: GeneID 5879
- Active_RHOD: GeneID 29984
- Active_RHOU: GeneID 58480
- Active_RHOV: GeneID 171177
- Active_RHOC: GeneID 389
- Active_RHOJ: GeneID 57381
- Active_RHOT2: GeneID 89941
- Active_RHOB: GeneID 388
- Active_RND2: GeneID 8153
- Active_RHOG: GeneID 391
- Active_RND1: GeneID 27289
- Active_RND3: GeneID 390
- Active_RHOQ: GeneID 23433
- Active_RHOF: GeneID 54509
- Active_PAK7: GeneID 57144
- Active_PAK4: GeneID 10298
- Active_PAK1: GeneID 5058
- Active_PAK2: GeneID 5062
- Active_PAK6: GeneID 56924
- Active_PAK3: GeneID 5063
- Active_NTF4: GeneID 4909
- Active_LEF1: GeneID 51176
- Active_TCF7: GeneID 6932
- Active_TCF7L1: GeneID 83439
- Active_TCF7L2: GeneID 6934
- Active_E2F1: GeneID 1869
- Active_E2F2: GeneID 1870
- Active_E2F3: GeneID 1871
- Active_MYOZ2: GeneID 51778
- Active_MYO1D: GeneID 4642
- Active_MYO19: GeneID 80179
- Active_MYO1E: GeneID 4643
- Active_MYOT: GeneID 9499
- Active_MYOM1: GeneID 8736
- Active_MYOM2: GeneID 9172
- Active_MYO1F: GeneID 4542
- Active_MYO15A: GeneID 51168
- Active_MYO5C: GeneID 55930
- Active_MYOZ1: GeneID 58529
- Active_MYO9A: GeneID 4649
- Active_MYO9B: GeneID 4650
- Active_MYO10: GeneID 4651
- Active_MYO5B: GeneID 4645
- Active_MYO6: GeneID 4646
- Active_MYO7B: GeneID 4648
- Active_MYOD1: GeneID 4654
- Active_MYOC: GeneID 4653
- Active_MYO16: GeneID 23026
- Active_MYO3B: GeneID 140469
- Active_MYOCD: GeneID 93649
- Active_MYOZ3: GeneID 91977
- Active_MYO1C: GeneID 4641
- Active_MYO1A: GeneID 4640
- Active_MYO1B: GeneID 4430
- Active_MYO18A: GeneID 399687
- Active_MYO1H: GeneID 283446
- Active_MYO1G: GeneID 64005
- Active_MYO18B: GeneID 84700
- Active_MYOM3: GeneID 127294
- Active_PAX7: GeneID 5081
- Active_GPR1: GeneID 2825
- Active_GPER: GeneID 2852
- Active_MIR7-3: symbol Active_MIR7_3; GeneID 407045
- Active_MIR7-2: symbol Active_MIR7_2; GeneID 407044
- Active_MIR7-1: symbol Active_MIR7_1; GeneID 407043
- Active_MIR101-1: symbol Active_MIR101_1; GeneID 406893
- Active_MIR101-2: symbol Active_MIR101_2; GeneID 406894
- Active_MAPK11: GeneID 5600
- Active_MAPK12: GeneID 6300
- Active_MAPK13: GeneID 5603
- Active_MAPK4: GeneID 5596
- Active_MAPK6: GeneID 5597
- Active_MAPK7: GeneID 5598
- Active_MIR221: GeneID 407006
- Active_MIR222: GeneID 407007
- Active_MIR9-2: symbol Active_MIR9_2; GeneID 407047
- Active_MIR9-1: symbol Active_MIR9_1; GeneID 407046
- Active_MIR9-3: symbol Active_MIR9_3; GeneID 407051
- Active_MIR133A1: GeneID 406922
- Active_MIR133A2: GeneID 406923
- Active_MIR133B: GeneID 442890
- Active_MIR1-1: symbol Active_MIR1_1; GeneID 406904
- Active_MIR1-2: symbol Active_MIR1_2; GeneID 406905
- Active_MAPK8: GeneID 5599
- Active_MAPK9: GeneID 5601
- Active_MAPK10: GeneID 5602
- Active_ACTA2: GeneID 59
- Active_ACTBL2: GeneID 345651
- Active_ACTC1: GeneID 70
- Active_ACTG2: GeneID 72
- DNA repair: symbol DNA_repair; fixed
- Inflammatory response: symbol Inflammatory_response; fixed
- Apoptosis - one of the ways to control development: symbol Developmental_regulation; fixed
- cytosk. stability: symbol cytosk_stability; fixed
- Cell rounding and detachment: symbol cell_detachment; fixed
- Active_PP1 (Protein Phosphatase 1): symbol Active_PP1
- Active_SCF-SKP2 ubiquitin ligasse: symbol Active_SCF_SKP2; GeneID 6500; GeneID 6502
- Active_HSP90-CDC37 chaperone complex: symbol Active_HSP90_CDC37; GeneID 3320
- Active_SCF-FBXW7: symbol Active_SCF; GeneID 6500
- Active_AP-1 JUN:FOS: symbol Active_AP_1_I
- Active_CyclinB-Cdc2 (CDK1)- M-phase-promoting factor (MPF): symbol Active_CycB_Cdc2
- Active_ankle-link molecular complex (ALC): symbol Active_ALC; GeneID 25861; GeneID 7399
- Active_CyclinD-CDK4: symbol Active_CycD_Cdk4
- Active_TNFR1-TNF ALPHA: symbol Active_TNFR1_TNF_ALPHA; GeneID 7124
- Active_Protein phosphatase 2A: symbol Active_PP2A
- Active_Anaphase promoting complex / Cdh1 activator: symbol Active_APC_Cdh1
- Active_NF-Y (trimer) transcription factor: symbol Active_NF_Y
- Active_EPO-EPOR: symbol Active_EPO_EPOR; GeneID 2056; GeneID 2057
- Active_Hypoxia-inducible factor-1: symbol Active_HIF_1; GeneID 3091
- Active_APAF1-CASP9 precursor: symbol Active_apoptosome; GeneID 842
- Active_focal adhesion complex: symbol Active_focal_adhesion; GeneID ELK:F-329931; GeneID 5747
- Active_Ternary Complex Factor: symbol Active_TCF
- Active_Caseine Kinase 2: symbol Active_CK2
- Active_Pax6-Sox2 complex: symbol Active_Pax6_Sox2; GeneID 5080; GeneID 6657
- Active_Oct3/4-Sox2: symbol Active_Oct3_4_Sox2; GeneID 6657
- Active_Nuclear factor kappa-B: symbol Active_NFkB
- Active_B-cell Antigen Receptor: symbol Active_B_AgR; GeneID 973; GeneID 974
- Active_platelet-derived growth factor receptor: symbol Active_PDGFR
- Active_Inflammasome: symbol Active_Inflammasome
- Active_filamentous actin: symbol Active_f_actin
- Active_TCF-BETA CATENIN: symbol Active_TCF_BETA_CATENIN
- miR-29: symbol miR_29; GeneID 407024; GeneID 407025; GeneID 407026; GeneID 407021
- mir_17: GeneID 406953; GeneID 574033; GeneID 574032; GeneID 406899; GeneID 406982; GeneID 407050; GeneID 406900; GeneID 406952
- 2', 5' oligoadenylate synthase family: symbol OAS; GeneID 4939; GeneID 8638; GeneID 4940; GeneID 4938
- Ras: GeneID 3265; GeneID 4893; GeneID 3845
- IAP/Birc family: symbol IAP_fam; GeneID 4671; GeneID 329; GeneID 330; GeneID 331; GeneID 332; GeneID 57448; GeneID 79444; GeneID 112401
- platelet-derived growth factors: symbol PDGF; GeneID 80310; GeneID 5155; GeneID 5154; GeneID 56034
- fibroblast growth factors: symbol FGF; GeneID 2251; GeneID 2248; GeneID 2250; GeneID 2247; GeneID 2246; GeneID 2249; GeneID 26281; GeneID 2255
- forkhead box prteins: symbol Foxos; GeneID 2308; GeneID 2309; GeneID 4303
- neurotrophic tyrosine kinase receptor: symbol TrkA_B; GeneID 4915; GeneID 4914; GeneID 4916
- fibroblast growth factor receptors: symbol FGFR; GeneID 2260; GeneID 2264; GeneID 2263; GeneID 2261
- Rho_GTPases: GeneID 387; GeneID 5881; GeneID 5880; GeneID 998; GeneID 5879; GeneID 29984; GeneID 58480; GeneID 171177
- p21-activated kinases: symbol PAK; GeneID 57144; GeneID 10298; GeneID 5058; GeneID 5062; GeneID 56924; GeneID 5063
- nerve growth factors: symbol NGFs; GeneID 4803; GeneID 4908; GeneID 4909; GeneID 627
- Lymphoid enhancer factor/T cell factor proteins: symbol LEF_TCFs; GeneID 51176; GeneID 6932; GeneID 83439; GeneID 6934
- E2F1-3: symbol E2F1_3; GeneID 1869; GeneID 1870; GeneID 1871
- Myosin: symbol Myo; GeneID 51778; GeneID 4642; GeneID 4644; GeneID 80179; GeneID 4643; GeneID 9499; GeneID 8736; GeneID 9172
- Paired axial (PAX): symbol PAX; GeneID 5075; GeneID 5083; GeneID 7849; GeneID 5081; GeneID 5080; GeneID 5079; GeneID 5077; GeneID 5076
- G protein-coupled receptors (GPCRs): symbol GPCR; GeneID 25861; GeneID 2825; GeneID 2852
- ERbBs: GeneID 2064; GeneID 1956; GeneID 2065; GeneID 2066
- MAP2K3/MAP2K6: symbol MKK3_6; GeneID 5606; GeneID 5608
- mir_7: GeneID 407045; GeneID 407044; GeneID 407043
- mir_101: GeneID 406893; GeneID 406894
- p38 MAPK: symbol p38; GeneID 5600; GeneID 6300; GeneID 5603; GeneID 1432
- ERK - MAPKs: symbol ERK; GeneID 5594; GeneID 5595; GeneID 5596; GeneID 5597; GeneID 5598
- mir_221: GeneID 407006; GeneID 407007
- mir_9: GeneID 407047; GeneID 407046; GeneID 407051
- mir_133: GeneID 406922; GeneID 406923; GeneID 442890
- mir_1: GeneID 406904; GeneID 406905
- JNK1-3: symbol JNK; GeneID 5599; GeneID 5601; GeneID 5602
- Actin: GeneID 58; GeneID 59; GeneID 345651; GeneID 70; GeneID 71; GeneID 72
- NonActive_BACE1: GeneID 23621
- NonActive_DUSP1: GeneID 1843
- NonActive_BLM: GeneID 641
- NonActive_CASP7: GeneID 840
- NonActive_TIMP1: GeneID 7076
- NonActive_TP53: GeneID 7157
- NonActive_TDG: GeneID 6996
- NonActive_ATM: GeneID 472
- NonActive_Nuclear factor kappa-B: symbol NonActive_NFkB
- NonActive_BCL2L1: GeneID 598
- NonActive_AKT1: GeneID 207
- NonActive_CASP3: GeneID 836
- NonActive_RAF1: GeneID 5894
- NonActive_CASP9: GeneID 842
- NonActive_MCL1: GeneID 4170
- NonActive_BCL2: GeneID 596
- NonActive_BID: GeneID 637
- NonActive_BAX: GeneID 581
- NonActive_CASP1: GeneID 834
- NonActive_MYB: GeneID 4602
- NonActive_BAD: GeneID 572
- NonActive_PARP1: GeneID 142
- NonActive_RAD52: GeneID 5893
- NonActive_EGFR: GeneID 1956
- NonActive_SPARC: GeneID 6678
- NonActive_EPOR: GeneID 2057
- NonActive_COL1A2: GeneID 1278
- NonActive_GJB6: GeneID 10804
- NonActive_GJB2: GeneID 2706
- NonActive_COL1A1: GeneID 1277
- NonActive_ATOH1: GeneID 474
- NonActive_HES5: GeneID 388585
- NonActive_GNRHR: GeneID 2798
- NonActive_ERBB2: GeneID 2064
- NonActive_KAT5: GeneID 10524
- NonActive_FGF20: GeneID 26281
- NonActive_MYC: GeneID 4609
- NonActive_RHOA: GeneID 387
- NonActive_CTNNB1: GeneID 1499
- NonActive_MAP2K1: GeneID 5604
- NonActive_SIX1: GeneID 6495
- NonActive_CDKN1A: GeneID 1026
- NonActive_PCDH15: GeneID 65217
- NonActive_MYO7A: GeneID 4647
- NonActive_MAPK1: GeneID 5594
- NonActive_MAPK3: GeneID 5595
- NonActive_SNAP25: GeneID 6616
- NonActive_CAMK2A: GeneID 815
- NonActive_FGF10: GeneID 2255
- NonActive_PAX3: GeneID 5077
- NonActive_PAX8: GeneID 7849
- NonActive_FOXI1: GeneID 2299
- NonActive_CDKN1B: GeneID 1027
- NonActive_HIF1A: GeneID 3091
- NonActive_CyclinD-CDK4: symbol NonActive_CycD_Cdk4
- NonActive_CASP8: GeneID 841
- NonActive_PTK2: GeneID 5747
- NonActive_JAK2: GeneID 3717
- NonActive_CyclinB-Cdc2 (CDK1)- M-phase-promoting factor (MPF): symbol NonActive_CycB_Cdc2
- NonActive_AR: GeneID 367
- NonActive_Hypoxia-inducible factor-1: symbol NonActive_HIF_1; GeneID 3091
- NonActive_CASP6: GeneID 839
- NonActive_ESR1: GeneID 2099
- NonActive_NFE2L2: GeneID 4780
- NonActive_ATF2: GeneID 1386
- NonActive_H2AFX: GeneID 3014
- NonActive_XIAP: GeneID 331
- NonActive_RPS6KA1: GeneID 6195
- NonActive_JAG1: GeneID 182
- NonActive_GSN: GeneID 2934
- NonActive_DAPK1: GeneID 1612
- NonActive_DLX5: GeneID 1749
- NonActive_DFNB31: GeneID 25861
- NonActive_USH2A: GeneID 7399
- NonActive_Caseine Kinase 2: symbol NonActive_CK2
- NonActive_IL18: GeneID 3606
- NonActive_TCF-BETA CATENIN: symbol NonActive_TCF_BETA_CATENIN
- NonActive_Anaphase promoting complex / Cdh1 activator: symbol NonActive_APC_Cdh1
- NonActive_TFRC: GeneID 7037
- NonActive_filamentous actin: symbol NonActive_f_actin
- NonActive_PAX2: GeneID 5076
- NonActive_SMAD2: GeneID 4087
- NonActive_RUNX1: GeneID 861
- NonActive_ACTA1: GeneID 58
- NonActive_BMP4: GeneID 652
- NonActive_FGF3: GeneID 2248
- NonActive_EDN1: GeneID 1906
- NonActive_HMX3: GeneID 340784
- NonActive_HSPB1: GeneID 3315
- NonActive_GATA3: GeneID 2625
- NonActive_MAPK14: GeneID 1432
- NonActive_RAD51: GeneID 5888
- NonActive_MAP2K2: GeneID 5605
- NonActive_APC: GeneID 324
- NonActive_STAT3: GeneID 6774
- NonActive_RB1: GeneID 5925
- NonActive_CDKN2A: GeneID 1029
- NonActive_MAPK4: GeneID 5596
- NonActive_MAPK6: GeneID 5597
- NonActive_MAPK7: GeneID 5598
- NonActive_EGR1: GeneID 1958
- NonActive_MAPK11: GeneID 5600
- NonActive_MAPK12: GeneID 6300
- NonActive_MAPK13: GeneID 5603
- NonActive_CDKN1C: GeneID 1028
- NonActive_FOS: GeneID 2353
- NonActive_HCN2: GeneID 610
- NonActive_BDNF: GeneID 627
- NonActive_FOXO1: GeneID 2308
- NonActive_FOXO3: GeneID 2309
- NonActive_FOXO4: GeneID 4303
- NonActive_platelet-derived growth factor receptor: symbol NonActive_PDGFR
- NonActive_E2F1: GeneID 1869
- NonActive_E2F2: GeneID 1870
- NonActive_E2F3: GeneID 1871
- NonActive_YY1: GeneID 7528
- NonActive_FOXG1: GeneID 2290
- NonActive_PMP22: GeneID 5376
- NonActive_LEF1: GeneID 51176
- NonActive_TCF7: GeneID 6932
- NonActive_TCF7L1: GeneID 83439
- NonActive_TCF7L2: GeneID 6934
- NonActive_MAPK8: GeneID 5599
- NonActive_MAPK9: GeneID 5601
- NonActive_MAPK10: GeneID 5602
- NonActive_MAPKAPK2: GeneID 9261
- NonActive_PIK3R1: GeneID 5295
- NonActive_CDC42: GeneID 998
- NonActive_ELK1: GeneID 2002
- NonActive_FGFR1: GeneID 2260
- NonActive_FGFR4: GeneID 2264
- NonActive_FGFR2: GeneID 2263
- NonActive_FGFR3: GeneID 2261
- NonActive_MAP2K3: GeneID 5606
- NonActive_MAP2K6: GeneID 5608
- NonActive_PAK7: GeneID 57144
- NonActive_PAK4: GeneID 10298
- NonActive_PAK1: GeneID 5058
- NonActive_PAK2: GeneID 5062
- NonActive_PAK6: GeneID 56924
- NonActive_PAK3: GeneID 5063
- NonActive_NTRK2: GeneID 4915
- NonActive_NTRK1: GeneID 4914
- NonActive_NTRK3: GeneID 4916
- mRNA_VDR: GeneID 7421
- mRNA_ATR: GeneID 545
- mRNA_GADD45B: GeneID 4616
- mRNA_IL18: GeneID 3606
- mRNA_IL6: GeneID 3569
- mRNA_GHR: GeneID 2690
- mRNA_EPO: GeneID 2056
- mRNA_APC: GeneID 324
- mRNA_HMOX1: GeneID 3162
- mRNA_EGR1: GeneID 1958
- mRNA_NOS2: GeneID 4843
- mRNA_GATA3: GeneID 2625
- mRNA_EDN1: GeneID 1906
- mRNA_PDGFA: GeneID 5154
- mRNA_IGF2: GeneID 3481
- mRNA_COL1A2: GeneID 1278
- mRNA_COL1A1: GeneID 1277
- mRNA_MCL1: GeneID 4170
- mRNA_TFRC: GeneID 7037
- mRNA_CDKN1A: GeneID 1026
- mRNA_CDK1: GeneID 983
- mRNA_CDKN1B: GeneID 1027
- mRNA_TP53: GeneID 7157
- mRNA_MYC: GeneID 4609
- mRNA_FAS: GeneID 355
- mRNA_GAPDH: GeneID 2597
- mRNA_CDKN2A: GeneID 1029
- mRNA_LFNG: GeneID 3955
- mRNA_HMX3: GeneID 340784
- mRNA_DLX5: GeneID 1749
- mRNA_OTX1: GeneID 5013
- mRNA_CD44: GeneID 960
- mRNA_BCL2: GeneID 596
- mRNA_TNF: GeneID 7124
- mRNA_CXCL2: GeneID 2920
- mRNA_BCL2L1: GeneID 598
- mRNA_SPARC: GeneID 6678
- mRNA_DACH1: GeneID 1602
- mRNA_DACH2: GeneID 117154
- mRNA_RB1: GeneID 5925
- mRNA_PTK2: GeneID 5747
- mRNA_BDNF: GeneID 627
- mRNA_POU4F3: GeneID 5459
- mRNA_GFI1: GeneID 2672
- mRNA_BAX: GeneID 581
- mRNA_ATOH1: GeneID 474
- mRNA_BARHL1: GeneID 56751
- mRNA_IL10: GeneID 3586
- mRNA_CDKN1C: GeneID 1028
- mRNA_GADD45A: GeneID 1647
- mRNA_ID3: GeneID 3399
- mRNA_CCL2: GeneID 6347
- mRNA_ICAM1: GeneID 3383
- mRNA_RAD51: GeneID 5888
- mRNA_PCNA: GeneID 5111
- mRNA_DAPK1: GeneID 1612
- mRNA_PDCD1: GeneID 5133
- mRNA_CD19: GeneID 930
- mRNA_CD79A: GeneID 973
- mRNA_CSF1R: GeneID 1436
- mRNA_PAX2: GeneID 5076
- mRNA_EYA1: GeneID 2138
- mRNA_SIX1: GeneID 6495
- mRNA_CASP1: GeneID 834
- mRNA_NTF3: GeneID 4908
- mRNA_HES5: GeneID 388585
- mRNA_SOX2: GeneID 6657
- mRNA_LHX3: GeneID 8022
- mRNA_BMP4: GeneID 652
- mRNA_JAG1: GeneID 182
- mRNA_NOTCH1: GeneID 4851
- mRNA_EGFR: GeneID 1956
- mRNA_MIR106A: GeneID 406899
- mRNA_FGF3: GeneID 2248
- mRNA_MAPK1: GeneID 5594
- mRNA_GNRHR: GeneID 2798
- mRNA_MIR17: GeneID 406952
- mRNA_BID: GeneID 637
- mRNA_CASP6: GeneID 839
- mRNA_MAF: GeneID 4094
- mRNA_MAPK14: GeneID 1432
- mRNA_FOS: GeneID 2353
- mRNA_DUSP1: GeneID 1843
- mRNA_SMAD4: GeneID 4089

Reactions
1. PP1 (Protein Phosphatase 1)_containment: (nothing) => Active_PP1 (Protein Phosphatase 1)
2. SCF-SKP2 ubiquitin ligasse_containment: Active_SKP1 + Active_SKP2 <=> Active_SCF-SKP2 ubiquitin ligasse
3. HSP90-CDC37 chaperone complex_containment: Active_HSP90AA1 <=> Active_HSP90-CDC37 chaperone complex
4. SCF-FBXW7_containment: Active_SKP1 <=> Active_SCF-FBXW7
5. AP-1 JUN:FOS_containment: (nothing) => Active_AP-1 JUN:FOS
6. CyclinB-Cdc2 (CDK1)- M-phase-promoting factor (MPF)_containment: (nothing) => Active_CyclinB-Cdc2 (CDK1)- M-phase-promoting factor (MPF)
7. ankle-link molecular complex (ALC)_containment: Active_DFNB31 + Active_USH2A <=> Active_ankle-link molecular complex (ALC)
8. CyclinD-CDK4_containment: (nothing) => Active_CyclinD-CDK4
9. TNFR1-TNF ALPHA_containment: Active_TNF <=> Active_TNFR1-TNF ALPHA
10. Protein phosphatase 2A_containment: (nothing) => Active_Protein phosphatase 2A
11. Anaphase promoting complex / Cdh1 activator_containment: (nothing) => Active_Anaphase promoting complex / Cdh1 activator
12. NF-Y (trimer) transcription factor_containment: (nothing) => Active_NF-Y (trimer) transcription factor
13. EPO-EPOR_containment: Active_EPO + Active_EPOR <=> Active_EPO-EPOR
14. Hypoxia-inducible factor-1_containment: Active_HIF1A <=> Active_Hypoxia-inducible factor-1
15. APAF1-CASP9 precursor_containment: Active_CASP9 <=> Active_APAF1-CASP9 precursor
16. focal adhesion complex_containment: Active_PTK2 <=> Active_focal adhesion complex
17. Ternary Complex Factor_containment: (nothing) => Active_Ternary Complex Factor
18. Caseine Kinase 2_containment: (nothing) => Active_Caseine Kinase 2
19. Pax6-Sox2 complex_containment: Active_PAX6 + Active_SOX2 <=> Active_Pax6-Sox2 complex
20. Oct3/4-Sox2_containment: Active_SOX2 <=> Active_Oct3/4-Sox2
21. Nuclear factor kappa-B_containment: (nothing) => Active_Nuclear factor kappa-B
22. B-cell Antigen Receptor_containment: Active_CD79A + Active_CD79B <=> Active_B-cell Antigen Receptor
23. platelet-derived growth factor receptor_containment: (nothing) => Active_platelet-derived growth factor receptor
24. _containment: (nothing) => Active_Inflammasome
25. filamentous actin_containment: (nothing) => Active_filamentous actin
26. TCF-BETA CATENIN_containment: (nothing) => Active_TCF-BETA CATENIN
27. Regulation_of_MIR29B1_on_BACE1_using_N/A: NonActive_BACE1 => Active_BACE1
   inhibitor: Active_MIR29B1
28. Regulation_of_EGR1_on_DUSP1_using_N/A: NonActive_DUSP1 => Active_DUSP1
   catalyst: Active_EGR1
29. Regulation_of_ATM_on_BLM_using_Phosphorylation (phosphorylation): NonActive_BLM => Active_BLM
   catalyst: Active_ATM
30. Regulation_of_CASP1_on_Inflammatory response_using_Indirect: Inflammatory response => Inflammatory response
   catalyst: Active_CASP1
31. Regulation_of_CASP1_on_CASP7_using_Proteolytic Processing (degradation): NonActive_CASP7 => Active_CASP7
   catalyst: Active_CASP1
32. Regulation_of_GNRHR_on_TIMP1_using_N/A: NonActive_TIMP1 => Active_TIMP1
   inhibitor: Active_GNRHR
33. Regulation_of_MIR29A_on_BACE1_using_N/A: NonActive_BACE1 => Active_BACE1
   inhibitor: Active_MIR29A
34. Regulation_of_BLM_on_TP53_using_Physical Interaction (conformational transition): NonActive_TP53 => Active_TP53
   catalyst: Active_BLM
35. Regulation_of_MIR29C_on_TDG_using_N/A: NonActive_TDG => Active_TDG
   inhibitor: Active_MIR29C
36. Regulation_of_PARP1_on_ATM_using_Phosphorylation (phosphorylation): NonActive_ATM => Active_ATM
   catalyst: Active_PARP1
37. Regulation_of_CASP3_on_NFkB_using_Proteolytic Processing (degradation): NonActive_Nuclear factor kappa-B => Active_Nuclear factor kappa-B
   inhibitor: Active_CASP3
38. Regulation_of_BMF_on_BCL2L1_using_Physical Interaction (conformational transition): NonActive_BCL2L1 => Active_BCL2L1
   inhibitor: Active_BMF
39. Regulation_of_HSP90-CDC37_on_AKT1_using_Physical Interaction (conformational transition): NonActive_AKT1 => Active_AKT1
   catalyst: Active_HSP90-CDC37 chaperone complex
40. Regulation_of_XIAP_on_CASP3_using_Ubiquitination (ubiquitination): NonActive_CASP3 => Active_CASP3
   inhibitor: Active_XIAP
41. Regulation_of_HSP90-CDC37_on_RAF1_using_Physical Interaction (conformational transition): NonActive_RAF1 => Active_RAF1
   catalyst: Active_HSP90-CDC37 chaperone complex
42. Regulation_of_XIAP_on_CASP9_using_Physical Interaction (conformational transition): NonActive_CASP9 => Active_CASP9
   inhibitor: Active_XIAP
43. Regulation_of_BMF_on_MCL1_using_Physical Interaction (conformational transition): NonActive_MCL1 => Active_MCL1
   inhibitor: Active_BMF
44. Regulation_of_BMF_on_BCL2_using_Physical Interaction (conformational transition): NonActive_BCL2 => Active_BCL2
   inhibitor: Active_BMF
45. Regulation_of_ATM_on_AKT1_using_Phosphorylation (phosphorylation): NonActive_AKT1 => Active_AKT1
   catalyst: Active_ATM
46. Regulation_of_TNFR1-TNF ALPHA_on_BID_using_Physical Interaction (conformational transition): NonActive_BID => Active_BID
   catalyst: Active_TNFR1-TNF ALPHA
47. Regulation_of_BAX_on_BAX_using_Physical Interaction (conformational transition): NonActive_BAX => Active_BAX
   catalyst: Active_BAX
48. Regulation_of_CASP3_on_CASP7_using_Proteolytic Processing (degradation): NonActive_CASP7 => Active_CASP7
   catalyst: Active_CASP3
49. Regulation_of_Inflammasome_on_CASP1_using_Physical Interaction (conformational transition): NonActive_CASP1 => Active_CASP1
   catalyst: Active_Inflammasome
50. Regulation_of_CREBBP_on_MYB_using_Acetylation: NonActive_MYB => Active_MYB
   catalyst: Active_CREBBP
51. Regulation_of_MCL1_on_BAD_using_Physical Interaction (conformational transition): NonActive_BAD => Active_BAD
   inhibitor: Active_MCL1
52. Regulation_of_CASP7_on_PARP1_using_Proteolytic Processing (degradation): NonActive_PARP1 => Active_PARP1
   inhibitor: Active_CASP7
53. Regulation_of_RAD51_on_RAD52_using_Physical Interaction (conformational transition): NonActive_RAD52 => Active_RAD52
   catalyst: Active_RAD51
54. Regulation_of_EGF_on_EGFR_using_Physical Interaction (conformational transition): NonActive_EGFR => Active_EGFR
   catalyst: Active_EGF
55. Regulation_of_MIR29C_on_SPARC_using_N/A: NonActive_SPARC => Active_SPARC
   inhibitor: Active_MIR29C
56. Regulation_of_NLK_on_MYB_using_Phosphorylation (phosphorylation): NonActive_MYB => Active_MYB
   inhibitor: Active_NLK
57. Regulation_of_XIAP_on_CASP7_using_Physical Interaction (conformational transition): NonActive_CASP7 => Active_CASP7
   inhibitor: Active_XIAP
58. Regulation_of_JAK2_on_EPOR_using_Phosphorylation (phosphorylation): NonActive_EPOR => Active_EPOR
   catalyst: Active_JAK2